KRT39: pathway-derived functional interactions
Reactome functional interaction network. Organism: Homo sapiens.

- KRT39 is functionally linked, without direction, to [same complex, shared input] KRT1, KRT2, KRT3, KRT4, KRT5, KRT6A, KRT6B, KRT6C, KRT7, KRT71, KRT72, KRT73, KRT74, KRT75, KRT76, KRT77, KRT78, KRT79, KRT8, KRT80, KRT81, KRT82, KRT83, KRT84, KRT85, KRT86.